MNXR178903: TRANS-RXNAVI-26524.ce.brachyexp.CPD-9570_CPD-9570

Reaction: PMF [side 1] + keto-D-sorbose [side 1] = PMF [side 2] + keto-D-sorbose [side 2]
Mass and charge balanced. Transport between compartments.
Compounds:
- PMF (MNXM01; mnx:PMF), H, charge 1, SMILES [H+]
- keto-D-sorbose (MNXM5703; chebi:13022), C6H12O6, charge 0, SMILES O=C(CO)[C@H](O)[C@@H](O)[C@H](O)CO

The same reaction in each source database:
- ModelSEED rxn29617 (TRANS-RXNAVI-26524.ce.brachyexp.CPD-9570_CPD-9570): H+ [outside] + Sorbose [outside] = H+ [inside] + Sorbose [inside]
